Target: DPP7
Organism: Homo sapiens
Identifier: Q9UHL4
Protein name: Dipeptidyl peptidase 2

Regulation collected from pathway and interaction resources:
KLF2 (Krueppel-like factor 2) induces transcription of DPP7 [ExTRI, GEREDB, NTNU.Curated; PMID 18555530]
Binding partners, no direction known: XRN1 [HPRD, SPIKE; PMID 15231747]

Intercellular roles and location: extracellular, intracellular, receptor, secreted, transmembrane